RAB17 (RAB17, member RAS oncogene family)
Signalling relations curated in SPIKE. Organism: Homo sapiens.

- Member of: Rab GTPases (family)
- Interacts with: CHMP6 (Y2H) [PMID 17145710, 17353931]; NUDT3 (IP) [PMID 16169070]; S100A8 (IP) [PMID 16169070]